Curated chemical-gene interactions, Comparative Toxicogenomics Database
Organism: Danio rerio

Interactions in context:
- the compound inhibits the reaction [[6-fluorotestosterone co-treated with Norgestrel] binds to and results in increased activity of AR protein] (PMID 33049310)
- the compound binds to and results in decreased activity of ESR2A protein (PMID 33049310)
- the compound binds to and results in increased activity of ESR2B protein (PMID 33049310)
- the compound binds to and results in increased activity of THRB protein (PMID 33049310)

Compound: clorophene (MeSH C004660)
